Organism: Homo sapiens

Regulation collected from pathway and interaction resources:
- Binding partners, no direction known: RPS27A [HPRD, SPIKE; PMID 16169070]

Intercellular roles and location: intracellular

Target: KANSL3
Identifier: Q9P2N6
Protein name: KAT8 regulatory NSL complex subunit 3